The LrgB/CidB Holin-like Glycolate/Glycerate Transporter (LrgB/CidB/GGT) Family (TC 2.A.122)
============================================================

Transporter Classification Database family. Class 2: Electrochemical Potential-driven Transporters; subclass 2.A: Porters (uniporters, symporters, antiporters). 15 transport systems.

2.A.122.1.1  LrgB (YohK) protein (putative murein hydrolase export regulator; LrgA-associated protein) (7 probable TMSs based on topological analyses. This protein and 2.A.122.1.2 with 8 TMSs appear to derive from a 4 TMS precursor that duplicated to give 8, and LrgB may have lost TMS 1. It does not appear to be a member of the TOG superfamily.). LrgB decreases antibiotic sensitivity (Yang et al., 2005). More recently, it was suggested to be a 3-hydroxypropionate exporter, functioning together with YhoJ ( 1.E.14.1.4) of 132 aas and 4 TMSs (Nguyen-Vo et al. 2020).
Example: LrgB of E. coli (C6EAH0) [Bacteria]
Substrates: 3-hydroxypropionate
Protein: C6EAH0 - LrgB family protein - Escherichia coli (strain B / BL21-DE3) - 5 TMS
PMIDs: 19786035
Pfam: PF04172

2.A.122.1.2  Putative holin-mediated export regulatory protein, CidB (8 TMSs with an internal repeat of 4 TMSs). It enhances antibiotic sensitivity (Yang et al., 2005). CidA is a holin-like protein (TC# 1.E.14.1.2). The cidABC operon is controlled by CidR, an activator in the presence of acetic acid (Yang et al., 2005).
Example: CidB of Staphylococcus aureus (H4HJS5) [Bacteria]
Substrates: antimicrobial agent
Protein: D6SC34 - Putative TIGR00659 family protein - Staphylococcus aureus subsp. aureus MN8 - 8 TMS

2.A.122.1.3  Putative antiholin-like protein of 233 aas and 8 TMSs, LrgB (Chu et al. 2013). Proposed to function together with LrgA as a holin/antiholin pair to export autolysins, LytM and LytN. However, the identification of a larger fused plant homologue (9.B.117.1.4) as a plastidic glycolate glycerate transporter (Pick et al. 2013) sheds doubt on this proposal.
Example: LrgB of Staphylococcus aureus [Firmicutes]
Protein: lrgB (P60643) - Antiholin-like protein LrgB - Staphylococcus aureus (strain NCTC 8325 / PS 47) - 8 TMS - Cell membrane / Multi-pass membrane protein

2.A.122.1.4  Firmictues
Protein: I6TRN5 - Putative murein hydrolase export regulator LrgB - Streptococcus mutans GS-5 - 8 TMS

2.A.122.1.5  Putative antiholin of 225 aas and 6 TMSs, LrgB or YwbG (Chen et al. 2015). Inhibits the activity of putative holin, CidA or YwbH (TC# 1.E.14.1.16).
Example: YwbG of Bacillus subtilis
Protein: ywbG (P39590) - Uncharacterized protein YwbG - Bacillus subtilis (strain 168) - 6 TMS - Cell membrane / Multi-pass membrane protein

2.A.122.1.6  Putative antiholin of 231 aas and 8 TMSs, YsbB or LrgB (Chen et al. 2015). Believed to counteract the holin activity of YsbA (TC# 1.E.14.1.17).
Example: YsbB of Bacillus subtilis
Protein: lrgB (P94516) - Antiholin-like protein LrgB - Bacillus subtilis (strain 168) - 8 TMS - Cell membrane / Multi-pass membrane protein

2.A.122.1.7  Putative anit-holin, YxaC of 230 aas and 6-8 TMSs (Chen et al. 2015).
Example: YxaC of Bacillus subtilis
Protein: yxaC (P42102) - Uncharacterized protein YxaC - Bacillus subtilis (strain 168) - 7 TMS - Cell membrane / Multi-pass membrane protein

2.A.122.1.8  Uncharacterized LrgB family protein of 228 aas and 6 TMSs in a 4 + 1 + 1 TMS arrangement.
Example: UP of Klebsiella pneumoniae
Protein: WP_159220376.1 - LrgB family protein - Klebsiella pneumoniae - 6 TMS

2.A.122.2.1  Plastidic glycolate glycerate transporter, PLGG1, of 512 aas and 12 TMSs (Pick et al. 2013). The last TMSs are homologous to the TMSs in several CidB and LrgB proteins of bacteria. This plant protein may represent a fusion of the bacterial LrgA and LrgB proteins (Yang et al. 2012; Wang and Bayles 2013). Rice OsPLGG1 is the ortholgous plastidic glycolate/glycerate transporter, which is necessary for photorespiration and growth in rice (Shim et al. 2019). Thus, loss of function of rice plastidic glycolate/glycerate translocator 1 impairs photorespiration and plant growth (Shim et al. 2019).
Example: PLGG1 of Arabidopsis thaliana [Plants (chloroplasts)]
Protein: PLGG1 (Q9FVQ4) - Plastidal glycolate/glycerate translocator 1, chloroplastic - Arabidopsis thaliana (Mouse-ear cress) - 12 TMS - Plastid / Multi-pass membrane protein

2.A.122.2.2  LrgB1 of 519 aas and 15 putative TMSs.
Example: LrgB1 of Oryza sativa [Plants]
Substrates: glycerates, glycolate
Protein: B9EX61 - Uncharacterized protein - Oryza sativa subsp. japonica (Rice) - 15 TMS

2.A.122.2.3  LrgB2 of 458 aas and 12 - 14 TMSs.
Example: LrgB2 of Oryza sativa [Plants]
Substrates: glycerates, glycolate
Protein: Q7XBT7 - LrgB-like family protein, expressed - Oryza sativa subsp. japonica (Rice) - 12 TMS

2.A.122.2.4  LrgB of 455 aas (Wang and Bayles 2013).
Example: LrgB of Chlamydomonas reinhardtii (Chlamydomonas smithii) [Algae]
Substrates: glycerates, glycolate
Protein: A8IZX1 - LrgB-like protein - Chlamydomonas reinhardtii - 10 TMS

2.A.122.2.5  LrgB1 of 455 aas (Wang and Bayles 2013).
Example: LrgB1 of Thalassiosira pseudonana (Marine diatom) (Cyclotella nana) [Stramenopiles]
Substrates: glycerates, glycolate
Protein: B8CB30 - Uncharacterized protein - Thalassiosira pseudonana (Marine diatom) - 12 TMS

2.A.122.2.6  LrgB2 of 413 aas (Wang and Bayles 2013).
Example: LrgB2 of Thalassiosira pseudonana (Marine diatom) (Cyclotella nana) [Stramenopiles]
Substrates: glycerates, glycolate
Protein: B5YN56 - Predicted protein - Thalassiosira pseudonana (Marine diatom) - 11 TMS

2.A.122.3.1  Uncharacterized protein of 604 aas and 11 TMSs.
Example: UP of Trichoderma harzianum
Protein: KKP01475.1 - hypothetical protein THAR02_06426 - Trichoderma harzianum - 11 TMS